# The Intestinalin (P30) Peptide derived from LysC of Clostridium intestinale (Intestinalin) Family (TC 1.D.194)

Transporter Classification Database family. Class 1: Channels/Pores; subclass 1.D: Non-Ribosomally Synthesized Channels.

The Intestinalin (P30) Peptide Derived from LysC of Clostridium intestinale Strain URNW (Intestinalin) Family

The LysC autolysin from Clostridium intestinale URNW (GenBank ERK30183.1) and the peptide Intestinalin (P30) derived from the LysC N-terminal region (aas: KNLLRRIRRKLRNKFSRSDVIKTPKIVEVN), against Staphylococcus aureus ATCC 25923, proved to be effective at a 5 μM concentration while the intact LysC protein was effective at a 4-fold higher concentration (21 μM) (Szadkowska et al. 2022). This peptide is also effective against a wide range of Gram- and Gram+ bacteria. Although positively charged, Intestinalin resides in the membrane and aggregates into small oligomers. Negatively charged phospholipids stabilize peptide oligomers to form water- and ion-permeable pores, disrupting the integrity of bacterial cell membranes. It causes membrane depolarization and affects membrane integrity by forming large pores, resulting in loss of bacterial viability (Szadkowska et al. 2022).

Antimicrobial peptides (AMPs) are a class of small peptides that widely exist in nature, and they are an important part of the innate immune system of certain organisms. AMPs have a wide range of inhibitory effects against bacteria, fungi, parasites and viruses, and some of these exert their effects by increasing membrane permeability. These peptides may act via several very different mechanisms (Bahar and Ren 2013) (Huan et al. 2020).